Organism: Treponema denticola (strain ATCC 35405 / DSM 14222 / CIP 103919 / JCM 8153 / KCTC 15104)

Sub-pathway: acetyl-CoA from acetate
Step 1 of 2: Acetate kinase, gene ackA (TDE_0933), UniProt Q73P66, EC 2.7.2.1
  acetate + ATP = acetyl phosphate + ADP [RHEA:11352]
  Cofactors: Mg(2+), Mn(2+)
  Location: Cytoplasm
  Evidence for the pathway: by sequence model

Pathway: acetyl-CoA biosynthesis (metabolic intermediate biosynthesis) in Treponema denticola (strain ATCC 35405 / DSM 14222 / CIP 103919 / JCM 8153 / KCTC 15104).
